Pro-opiomelanocortin (gene POMC, UniProt P01189, HMDBP12759); also called POMC, Corticotropin-lipotropin

Organism: Homo sapiens
Specific function: Stimulates the adrenal glands to release cortisol.Anorexigenic peptide. Increases the pigmentation of skin by increasing melanin production in melanocytes.Increases the pigmentation of skin by increasing melanin production in melanocytes.Endogenous orexigenic opiate.Endogenous opiate.
Domains: ACTH_domain (PF00976), NPP (PF08384), Op_neuropeptide (PF08035)

Pathways
Adipocytokine signaling pathway (map04920); Aldosterone synthesis and secretion (map04925); cAMP signaling pathway (map04024); Cortisol synthesis and secretion (map04927); Cushing syndrome (map04934); Estrogen signaling pathway (map04915); Melanogenesis (map04916); Neuroactive ligand-receptor interaction (map04080)

Gene Ontology
Biological process: generation of precursor metabolites and energy; glucose homeostasis; regulation of blood pressure; signal transduction; cell-cell signaling; positive regulation of transcription from RNA polymerase II promoter; cytokine-mediated signaling pathway; G-protein coupled receptor signaling pathway; negative regulation of inflammatory response to antigenic stimulus; negative regulation of tumor necrosis factor production; neuropeptide signaling pathway; antimicrobial humoral immune response mediated by antimicrobial peptide; killing of cells of other organism; regulation of corticosterone secretion; cellular pigmentation; modulation of process of other organism; positive regulation of neutrophil mediated killing of fungus; regulation of appetite; regulation of glycogen metabolic process
Cellular component: cytoplasm; extracellular space; peroxisomal matrix; extracellular region; secretory granule; secretory granule lumen
Molecular function: receptor binding; G protein-coupled receptor binding; hormone activity; type 1 melanocortin receptor binding; type 3 melanocortin receptor binding; type 4 melanocortin receptor binding

References
PMID 15815621, PMID 15489334, PMID 15340161, PMID 16807684, PMID 6274691, PMID 6299668, PMID 6314261, PMID 3606677, PMID 6254047, PMID 6945581, PMID 6267033, PMID 6272808, PMID 4352834, PMID 14463577, PMID 4334191, PMID 4338630, PMID 4347148, PMID 1264228, PMID 195688, PMID 2424570, PMID 2839146, PMID 7828531, PMID 9620771, PMID 16046320, PMID 9768693, PMID 10193875, PMID 12165561